DNAJB5 (Homo sapiens): relations recorded in Comparative Toxicogenomics Database
This database curates links between chemicals and genes. Its gene-to-gene pairs are inferred by rule, often only because both genes are linked to the same chemical, so the cited papers may not show a direct effect.

DNAJB5 has its expression controlled by INS [PMID 28628672]; TGFB1 [PMID 30165855].
DNAJB5 is affected by (-)-epigallocatechin 3-gallate [PMID 22079256]; 15-acetyldeoxynivalenol [PMID 23792671]; 17beta-estradiol [PMID 30165855]; 17beta-hydroxy-5alpha-androstan-3-one [PMID 29581250]; 2,3,7,8-tetrachlorodibenzodioxine [PMID 11007951, 32109520]; 3-isobutyl-1-methyl-7H-xanthine [PMID 28628672]; Lactic Acid [PMID 30851411]; N(alpha)-methyl-L-tryptophan [PMID 31054353]; all-trans-retinoic acid [PMID 23724009, 33167477]; bisphenol A [PMID 28628672]; chromium(6+) [PMID 30690063]; cisplatin [PMID 25270620, 27392435]; cycloheximide [PMID 11007951]; dexamethasone [PMID 28628672]; doxorubicin [PMID 29803840, 30261314]; ethyl methanesulfonate [PMID 23649840]; indometacin [PMID 28628672]; methotrexate [PMID 17400583, 24449571]; methylmercury chloride [PMID 28001369]; paracetamol [PMID 22230336, 33387578]; perfluorononanoic acid [PMID 32588087]; phenobarbital [PMID 19159669]; potassium chromate [PMID 22079256, 22714537]; silicon dioxide [PMID 25895662]; sodium arsenite [PMID 21457566, 29361514].
DNAJB5 is affected by sunitinib [PMID 31533062]; urethane [PMID 28818685]; valproic acid [PMID 19101580].